Pathway figure: Unleashing the power of complement activation: unraveling renal damage in human anti-glomerular basement membrane disease
Paper: Unleashing the power of complement activation: unraveling renal damage in human anti-glomerular basement membrane disease. Anqi Tang, et al. Front Immunol. 2023;14:1229806. PMC10540768, F2
Automatic matches of the figure's words to Homo sapiens gene names (unchecked): C5, C1S, C1R, C4A, C2, MASP2, MASP1, C9, C6, C3

Caption: Complement cascade schematic illustration. There are three pathways involved in complement-mediated renal involvement, namely the classical, lectin, and alternative pathways. The classical pathway can be activated by the complex formation of antigens and antibodies. When mannose-binding lectin (MBL) binds to serine proteases, known as mannose-associated serine proteases (MASP1 and MASP2), the lectin pathway is activated. The alternative pathway is initiated when complement C3 covalently binds to microbial surfaces and undergoes cleavage, resulting in the formation of C3b. Each pathway ultimately generates active C3 convertases, leading to the cleavage of C3 into C3a and C3b fragments. C3b can then interact with C4b2a or C3bBb, generating C5 convertases. Under the action of C5 convertases, C5 is cleaved into C5a and C5b. C5b binds to cell membranes and, along with C6, C7, C8, and C9, forms the membrane attack complex (MAC), leading to cell lysis. Additionally, complement products such as C3a, C4a, and C5a act as anaphylatoxins and chemotaxis, attracting and activating immune cells, thereby inducing an inflammatory response.
